Reaction: Pe hs 18 2 20 4 + L-serine = Ps hs 18 2 20 4 + ethanolamine
Not balanced or not checked.
Compounds:
- Pe hs 18 2 20 4 (MNXM148415; biggM:pe_hs_18_2_20_4)
- L-serine (MNXM737787; chebi:33384), C3H7NO3, charge 0, SMILES [NH3+][C@@H](CO)C(=O)[O-]
- Ps hs 18 2 20 4 (MNXM148490; biggM:ps_hs_18_2_20_4)
- ethanolamine (MNXM218; chebi:57603), C2H8NO, charge 1, SMILES [NH3+]CCO

The same reaction in each source database:
- BiGG: Ethanolamine + Ps hs 18 2 20 4[c] = L-Serine + Pe hs 18 2 20 4[c]

Names: PSSA2 hs 18 2 20 4

Source identifiers: BiGG PSSA2_hs_18_2_20_4
MetaNetX MNXR103305
